Reaction: 3'-phosphoadenylyl sulfate (MNXM1104555) + diphosphate (MNXM11) + ADP (MNXM40333) = 2 ATP (MNXM3) + sulfate (MNXM58)
Mass and charge balanced.
Compounds:
- 3'-phosphoadenylyl sulfate (MNXM1104555; chebi:58339), C10H11N5O13P2S, charge -4, SMILES NC1=NC=NC2=C1N=CN2[C@@H]1O[C@H](COP(=O)([O-])OS(=O)(=O)[O-])[C@@H](OP(=O)([O-])[O-])[C@H]1O
- diphosphate (MNXM11; chebi:33019), HO7P2, charge -3, SMILES [H]OP(=O)([O-])OP(=O)([O-])[O-]
- ADP (MNXM40333; chebi:456216), C10H12N5O10P2, charge -3, SMILES NC1=NC=NC2=C1N=CN2[C@@H]1O[C@H](COP(=O)([O-])OP(=O)([O-])[O-])[C@@H](O)[C@H]1O
- ATP (MNXM3; chebi:30616), C10H12N5O13P3, charge -4, SMILES NC1=NC=NC2=C1N=CN2[C@@H]1O[C@H](COP(=O)([O-])OP(=O)([O-])OP(=O)([O-])[O-])[C@@H](O)[C@H]1O
- sulfate (MNXM58; chebi:16189), O4S, charge -2, SMILES O=S(=O)([O-])[O-]

The same reaction in each source database:
- ModelSEED: 2 ATP + Sulfate = ADP + PPi + 3-phosphoadenylylsulfate + H+

Names: Lumped PAPS Synthesis; JM_Cre_392; adenylyl-sulfate kinase; sulfate adenylyltransferase
EC numbers: 2.7.1.25 (adenylyl-sulfate kinase); 2.7.7.4 (sulfate adenylyltransferase)
Source identifiers: ModelSEED rxn34004
MetaNetX MNXR180494
